Pathway figure: Transcriptomic data reveals the dynamics of terpenoids biosynthetic pathway of fenugreek
Paper: Transcriptomic data reveals the dynamics of terpenoids biosynthetic pathway of fenugreek. Sara Lamei Javan, et al. BMC Genomics. 2024;25:390. PMC11034138, F1

Caption: Biosynthetic pathway of diosgenin in fenugreek. Acetyl-coenzyme A (acetyl‐CoA) converts to cycloartenol via a series of multiple reactions. Cycloartenol is converted to either cycloartenol, leading to cholesterol formation (blue box), or 24 methylene cycloartenol, resulting in stigmasterol (green box). Cholesterol is then converted to 3β‐cholesta‐5‐en‐3,22‐diol, which ultimately results in the diosgenin biosynthesis (purple box). (Adapted from []). The heatmap shows the impact of treatment on expression changes of six genes on the biosynthetic pathway of diosgenin in fenugreek (see Result section for details)
